Plausible biosynthetic pathway of 1, 6, and related metabolites
An Anti-Inflammatory 2,4-Cyclized-3,4-Secospongian Diterpenoid and Furanoterpene-Related Metabolites of a Marine Sponge Spongia sp. from the Red Sea. Chi-Jen Tai, et al. Mar Drugs. 2021 Jan;19(1):38. PMC7830757, S1
